RHEA:54128: 3-O-(alpha-D-mannosyl)-L-threonyl-[protein] + UDP-N-acetyl-alpha-D-glucosamine = 3-O-(N-acetyl-beta-D-glucosaminyl-(1->2)-alpha-D-mannosyl)-L-threonyl-[protein] + UDP + H(+)

Left side:
- 3-O-(alpha-D-mannosyl)-L-threonyl-[protein]: GENERIC:13547; reactive part O-(alpha-D-mannosyl)-L-threonine residue (CHEBI:137323)
- UDP-N-acetyl-alpha-D-glucosamine [UDP-N-acetyl-α-D-glucosamine(2−)]: CHEBI:57705; formula C17H25N3O17P2, charge -2; SMILES CC(=O)N[C@H]1[C@@H](OP(=O)([O-])OP(=O)([O-])OC[C@H]2O[C@@H](n3ccc(=O)[nH]c3=O)[C@H](O)[C@@H]2O)O[C@H](CO)[C@@H](O)[C@@H]1O
Right side:
- 3-O-(N-acetyl-beta-D-glucosaminyl-(1->2)-alpha-D-mannosyl)-L-threonyl-[protein]: GENERIC:13802; reactive part N-acetyl-beta-D-glucosaminyl-(1->2)-alpha-D-mannosyl-L-threonine residue (CHEBI:138067)
- UDP [UDP(3−)]: CHEBI:58223; formula C9H11N2O12P2, charge -3; SMILES O=c1ccn([C@@H]2O[C@H](COP(=O)([O-])OP(=O)([O-])[O-])[C@@H](O)[C@H]2O)c(=O)[nH]1
- H(+) [hydron]: CHEBI:15378; formula H, charge 1; SMILES [H+]
Reaction SMILES (left to right): *N[C@H](C(*)=O)[C@@H](C)O[C@H]1O[C@H](CO)[C@@H](O)[C@H](O)[C@@H]1O.CC(=O)N[C@H]1[C@@H](OP(=O)([O-])OP(=O)([O-])OC[C@H]2O[C@@H](N3C=CC(=O)NC3=O)[C@H](O)[C@@H]2O)O[C@H](CO)[C@@H](O)[C@@H]1O>>*N[C@H](C(*)=O)[C@@H](C)O[C@H]1O[C@H](CO)[C@@H](O)[C@H](O)[C@@H]1O[C@@H]1O[C@H](CO)[C@@H](O)[C@H](O)[C@H]1NC(C)=O.O=C1C=CN([C@@H]2O[C@H](COP(=O)([O-])OP(=O)([O-])[O-])[C@@H](O)[C@H]2O)C(=O)N1.[H+]
Status: approved, chemically balanced.

Enzymes curated in Swiss-Prot (5 proteins, 5 organisms):
- Homo sapiens (Human): POMGNT1, Protein O-linked-mannose beta-1,2-N-acetylglucosaminyltransferase 1 (Q8WZA1; experimental; PMID:11709191, PMID:11742540, PMID:12788071, PMID:26908613, PMID:27391550, PMID:27493216, PMID:28512129)
- Bos taurus (Bovine): POMGNT1, Protein O-linked-mannose beta-1,2-N-acetylglucosaminyltransferase 1 (Q5EAB6; by similarity)
- Mus musculus (Mouse): Pomgnt1, Protein O-linked-mannose beta-1,2-N-acetylglucosaminyltransferase 1 (Q91X88; by similarity)
- Pongo abelii (Sumatran orangutan) (Pongo pygmaeus abelii): POMGNT1, Protein O-linked-mannose beta-1,2-N-acetylglucosaminyltransferase 1 (Q5RCB9; by similarity)
- Rattus norvegicus (Rat): Pomgnt1, Protein O-linked-mannose beta-1,2-N-acetylglucosaminyltransferase 1 (Q5XIN7; by similarity)

Literature: PMID:11181560, PMID:11742540, PMID:26908613, PMID:21361872
